Pathway figure: During innate immune activation via LPS-LPB-TLR4, a number of factors of the coagulation pathway are activated, creating the cooperative immuno-coagulative response
Paper: Review of cellular and molecular pathways linking thrombosis and innate immune system during sepsis. Filip A. Konecny. J Res Med Sci. 2010 Nov-Dec;15(6):348-358. PMC3082833, F1
Candidate Homo sapiens genes, from OCR of the figure and alias matching: TF, APC, CD14, TLR4, MYD88, RHO, TRAF6, TAB2, TAB3, TAB1, SKP2, MKKS, RELB

Caption: During innate immune activation via LPS-LPB-TLR4, a number of factors of the coagulation pathway are activated, creating the cooperative immuno-coagulative response. Extrinsic pathway activation of protease thrombin through FVIIa and tissue factor (TF) in sepsis help activate its EC membrane PAR-1 receptor. Reorganization of the endothelial cell (EC) cytoskeleton and cell adhesive complexes provides a structural basis for an increased vascular permeability implicated in the pathogenesis of sepsis. Thrombin through G-proteins (G 12/13 and G alpha 11/q) induces a rapid increase of the myosin regulatory light chain (MLC) kinase which results in actin-myosin interaction, stress fiber formation. Actin-myosin interaction leads to an increased EC permeability.MLCK inhibitors significantly attenuate the effects of thrombin on EC permeability and actin stress-fiber formation. As thrombin disrupts intercellular junctions, it creates formation of stress fibers and paracellular gaps by inhibition of Rho GTP-ase.Activated protein C (APC) is augmented with presence of EPCR that is present on ECs. Activation of PC by thrombin and thrombomodulin is restrained in sepsis. PAR-1 can be switched by APC, in presence of its receptor EPCR, or by thrombin from permeability protective to permeability enhancing.LPS: Lipopolysaccharide; GEFs: Guanine Nucleotide Exchange Factors; RhoA: Ras Homologue Family Member A; MLCK: Myosine Light Chain Kinase; CaM: Calmodulin; PLC: Phospholipase C; Skp 2: Sphase Kinase-Associated Protein 2; ROCK: Rho-Associated, Coiled-Coil Containing Protein Kinase; PRK: PKC Related Kinase; EPCR: Endothelial Protein C Receptor; TAB 1-TGF-beta: Activated Kinase 1/MAP3K7 Binding Protein 1; JNK: Jun N-Terminal Kinase; ERK: Extracellular Signal-Regulated Kinase.
